One subsystem of STM_v1_0, a genome-scale metabolic model of Salmonella enterica subsp. enterica serovar Typhimurium str. LT2: 341 reactions.

Boundary reactions, extracellular space, leaves the system: D-Alanyl-D-alanine; D-Allose; Allantoin; AMP; N-Acetyl-D-glucosamine(anhydrous)N-Acetylmuramic acid; L-Arabinose; Aerobactin minus Fe3; Aerobactin; L-Arginine; L-Ascorbate; L-Asparagine; (R)-Propane-1,2-diol; Arsenite; L-Aspartate; (S)-Propane-1,2-diol; Butyrate (n-C4:0); 1,4-alpha-D-glucan; 1,5-Diaminopentane; Butanesulfonate; Cobinamide; 2',3'-Cyclic AMP; 2',3'-Cyclic CMP; 2',3'-Cyclic GMP; Cadmium; 2',3'-Cyclic UMP; 2,3-diaminopropionate; Meso-2,6-Diaminoheptanedioate; Cys Gly; Choline; Citrate; 2-Dehydro-3-deoxy-D-gluconate; 3,4-Dihydroxyphenylacetaldehyde; 3 AMP; 3 CMP; Guanosine 3 phosphate; Isocitrate; Cis-Aconitate; CMP; Core oligosaccharide lipid A; 3-hydroxycinnamic acid; 3-(3-hydroxy-phenyl)propionate; Coprogen; Coprogen unloaded (no Fe(III)); L-Carnitine; 3 UMP; Cytosine; Cu+; 4-Aminobutanoate; 4-Hydroxyphenylacetaldehyde; 5-Dehydro-D-gluconate; Hydrogen cyanide; L-alanine-D-glutamate-meso-2,6-diaminoheptanedioate-D-alanine; L-alanine-D-glutamate-meso-2,6-diaminoheptanedioate; Acetate; Cyanate; D-Cysteine; L-Cysteine; Acetoacetate; Acetaldehyde; N-Acetyl-D-galactosamine 1-phosphate; N-Acetyl-D-galactosamine; L Cystine; Cytidine; Deoxyadenosine; DAMP; Decanoate (n-C10:0); DCMP; N-Acetyl-D-glucosamine 1-phosphate; N-Acetyl-D-glucosamine; N-Acetyl-D-mannosamine; N-Acetylmuramate; N-Acetylneuraminate; 4-Amino-4-deoxy-L-arabinose modified core oligosaccharide lipid A; Deoxycytidine; Dodecanoate (n-C12:0); DGMP; Deoxyguanosine; O-Acetyl-L-serine; Adenine; Adenosine; Adenosylcobalamin; Dihydroxyacetone; DIMP C10H12N4O7P; Deoxyinosine; Silver; Agmatine; Dimethyl sulfide; Dimethyl sulfoxide; 2-Oxoglutarate; Beta-Alanine; D-Alanine; Dopamine; D-Glucose 1-phosphate; DTMP; DUMP; Deoxyuridine; (enterobacterial common antigen)x4 core oligosaccharide lipid A; Phosphoethanolamine KDO(2)-lipid (A); Enterochelin; Ethanolamine; L-Alanine; Melibiose; D-Methionine; L-Methionine; L-methionine-R-sulfoxide; L-Methionine Sulfoxide; Ethanesulfonate; Ethanol; Myo-Inositol hexakisphosphate; D-Fructose 6-phosphate; Sn-Glycero-3-phosphocholine; Formaldehyde; Fe(III)dicitrate; S-Methyl-L-methionine; D-Mannitol; Ferric 2,3-dihydroxybenzoylserine; Sn-Glycero-3-phosphoethanolamine; Methanesulfonate; Fe(III)hydroxamate; Fe(III)hydoxamate, unloaded; Ferrichrome; Nitrous oxide; Glycerophosphoglycerol; Ferrichrome minus Fe(III); Fe-enterobactin; Nicotinate; Generic ferrioxamine-Fe-III; Sn-Glycero-3-phospho-1-inositol; Ferroxamine minus Fe(3); Nickel; Formate; D-Fructose; Fructoselysine; D-Fructuronate; NMN; Nitrite; Nitrate; Nitric oxide; Glycerophosphoserine; Superoxide anion; L-Fucose; Fumarate; Octadecanoate (n-C18:0); D-Glucose 6-phosphate; Octadecenoate (n-C18:1); Octanoate (n-C8:0); Alpha-D-Galactose 1-phosphate; Ornithine; Orotate; UDPgalactose.

Boundary reactions, extracellular space, leaves the system: UDP-D-glucuronate; Beta D-Galactose; UMP; D-Galactose; Uracil; Urea; Oxaloacetate; Phenylacetaldehyde; Phenethylamine; D-Galactarate; L-Phenylalanine; Protoheme; Uridine; D-Galactonate; L-Valine; Xanthine; (R)-Pantothenate; L-Galactonate; Propionate (n-C3:0); Xanthosine 5'-phosphate; Xanthosine; D-Xylose; L-Xylulose; Propanal; Phenylpropanoate; Phosphonate; L-Proline; L-Prolinylglycine; Galactitol; Psicoselysine; O-Phospho-L-serine; Putrescine; D-Galacturonate; Pyruvate; Alpha-D-Ribose 5-phosphate; D-Glucosamine 6-phosphate; D-Ribose; L-Rhamnose; D-Sorbitol; D-Glucosamine; D-Serine; L-Serine; Gamma-butyrobetaine; Shikimate; Sulfur dioxide; Sulfite; Spermidine; Succinate; Sucrose; GDP; Sulfoacetate; L-tartrate; Taurine; Thiocyanate; Thiamin; L-Threonine; D-Gluconate; L-Threonine O-3-phosphate; Thymine; D-Glucarate; Thymidine; Trimethylamine; Trimethylamine N-oxide; Trehalose; L-Tryptophan; Thiosulfate; Tetradecanoate (n-C14:0); Tetradecenoate (n-C14:1); D-Glucuronate 1-phosphate; Tyramine; L-Tyrosine; D-Glucuronate; Phosphotyrosine; UDP-N-acetyl-D-glucosamine; UDP-N-acetyl-D-galactosamine; L-Glutamine; UDPglucose; L-Glutamate; Glycine; D-Glyceraldehyde; Glycine betaine; Glycerol 2-phosphate; Glycerol 3-phosphate; (R)-Glycerate; Glycerol; Glycolate; GMP; Guanosine; Oxidized glutathione; Reduced glutathione; GTP; Guanine; Hydrogen; Hydrogen peroxide; Hydrogen sulfide; Hepta-acylated core oligosaccharide lipid A (E. coli); Hepta-acylated KDO(2)-lipid (A); Hexadecanoate (n-C16:0); Hexadecenoate (n-C16:1); Mercury charged 2; L-Histidine; L-Homoserine; Hexanoate (n-C6:0); Hypoxanthine; L-Idonate; L-Isoleucine; IMP; Indole; Myo-Inositol; Inosine; Isethionic acid; KDO(2)-lipid IV(A); D-Lactate; L-Lactate; Lactose; L-Leucine; Cold adapted KDO(2)-lipid (A); KDO(2)-lipid (A); L-Lysine; L-Lyxose; D-Malate; L-Malate; Maltose; Maltohexaose; Maltopentaose; Maltotriose; Maltotetraose; D-Mannose 6-phosphate; D-Mannose; 2(alpha-D-Mannosyl)-D-glycerate; Aminoimidazole-riboside; 2-Aminoethylphosphonate; 4 Hydroxyphenylacetic acid C8H8O3; Residual-atoms-of-reaction-DMBZIDSYN; O-antigen-x20-core-oligosaccharide-lipid-A; Salmochelin-S4; Salmochelin-S4-Fe-III; Salmochelin-SX; Phosphoenolpyruvate; D-Glycerate 2-phosphate; 3-Phospho-D-glycerate; Tetrathionate; Formamide; D-tartrate; D-Tagatose; 4-Aminobenzoate; Ferrioxamine-B; Ferrioxamine-B-fe; Ferrioxamine-E; Ferrioxamine-E-fe.

Boundary reactions, extracellular space, leaves the system: Ferrioxamine-G; Ferrioxamine-G-fe; N Ribosylnicotinamide; Undecaprenyl diphosphate galactose-rhamnose-mannose-abequose-acetyl; Tricarballylate; Trithionate; Membrane LPS mixture; Undecaprenyl diphosphate galactose-rhamnose-mannose-abequose; 4-Hydroxy-L-threonine; 2-3-dihydroxybenzoylserine trimer; 2-3-dihydroxybenzoylserine trimer-Fe-III; Deoxyribose; Salmochelin-S2; Salmochelin-S2-Fe-III; L-gulonate; 1-deoxy-D-xylulose.

Boundary reactions, extracellular space, closed by default: Chitobiose; Pyridoxine; Pyridoxal.

Boundary reactions, extracellular space, both ways: Calcium; Cob(I)alamin; Chloride; CO2; Co2+; Copper; Magnesium; Fe2+; Iron (Fe3+); Manganese; Molybdate; Sodium; Ammonium; O2; Phosphate; Zinc; Sulfate; D-Glucose; Tungstate; H2O; H+; Potassium.

Subsystem: Extracellular exchange